# Carbenoxolone (INN)
KEGG drug D07615

Properties:
* Formula: C34H50O7
* Exact mass: 570.3557
* Mol weight: 570.76

Efficacy:
* Anti-inflammatory, Anti-ulcerative

Targets:
* HSD11B1

Pathways of the targets:
* Steroid hormone biosynthesis (hsa00140)

Classification:
* Anatomical Therapeutic Chemical (ATC) classification > A ALIMENTARY TRACT AND METABOLISM > A02 DRUGS FOR ACID RELATED DISORDERS > A02B DRUGS FOR PEPTIC ULCER AND GASTRO-OESOPHAGEAL REFLUX DISEASE (GORD) > A02BX Other drugs for peptic ulcer and gastro-oesophageal reflux disease (GORD) > A02BX01 Carbenoxolone
* Target-based classification of drugs > Enzymes > Oxidoreductases (EC1) > Dehydrogenases > HSD11B1

Comment:
* Glycyrrhetinic acid derivative
* ATC code: A02BX01
* Chemical structure group: DG00024

Cross-references:
* CAS: 5697-56-3
* PubChem: 51091924
* PDB-CCD: CBO[PDBj]
* LigandBox: D07615
* J-GLOBAL: J209.322G
